PDGFA: innate immunity interactions
Curated in InnateDB. Organism: Homo sapiens.

PDGFA interacts with SPARC (physical association). surface plasmon resonance array, PMID 9692901